N,N-Diethyl-m-toluamide: biotransformation pathway (enviPath, EAWAG-BBD)

N,N-Diethyl-m-toluamide, commonly known as DEET, is broadly used as an active ingredient in insect repellents ([http://www.ncbi.nlm.nih.gov/pubmed/17337538|Rivera-Cancel et al., 2007]). In the United States, 30% of people use an insect repellent containing DEET at least once a year ([http://www.ncbi.nlm.nih.gov/pubmed/11693870|McGready et al., 2001]). Annual domestic use equals approximately 1,800 tons ([http://www.ncbi.nlm.nih.gov/pubmed/17337538|Rivera-Cancel et al., 2007]). DEET was originally patented by the United States Army for use in insect-infested areas and was later registered for use by the general public. DEET is not known to have carcinogenic effects on humans (EXTOXNET; Pesticide Information Profile: DEET). While not carcinogenic, exposure to N,N-diethyl-m-toluamide does have human health effects including skin reactions and in rare cases of high-level exposure, seizures, toxic encephalopathy, acute manic psychosis and death (TOXNET; Hazardous Substances Data Bank; DEET). Hydrolysis of the amide bond in N,N-Diethyl-m-toluamide yields 3-methylbenzoate and diethylamine. This transformation is catalyzed by the enzyme DEET hydrolase under aerobic conditions by the bacterium P. putida DTB. The resulting 3-methylbenzoate is then converted to 3-methylcatechol which can be further metabolized through the meta cleavage pathway of Pseudomonas putida ([http://www.ncbi.nlm.nih.gov/pubmed/17337538|Rivera-Cancel et al., 2007]). Diethylamine and ethylamine are both hydrolyzed to acetaldehyde before entering central metabolism ([http://www.ncbi.nlm.nih.gov/pubmed/1268229|Steenkamp et al., 1976]). In laboratory batch experiments with activated sludge from a membrane bioreactor, the two main products observed were the product of enzymatic dealkylation and the product of enzymatic oxidation.